Pentose phosphate pathway in Xanthomonas oryzae pv. oryzae (strain PXO99A)

Class: Carbohydrate degradation

Sub-pathway: D-ribose 5-phosphate from D-ribulose 5-phosphate (non-oxidative stage)
Step 1 of 1: Ribose-5-phosphate isomerase A, gene rpiA (PXO_02384), UniProt B2SLM6, EC 5.3.1.6
  aldehydo-D-ribose 5-phosphate = D-ribulose 5-phosphate [RHEA:14657]
  Evidence for the pathway: by sequence model

Sub-pathway: D-glyceraldehyde 3-phosphate and beta-D-fructose 6-phosphate from D-ribose 5-phosphate and D-xylulose 5-phosphate (non-oxidative stage)
Step 2 of 3: Transaldolase, gene tal (PXO_04593), UniProt B2SQJ4, EC 2.2.1.2
  D-sedoheptulose 7-phosphate + D-glyceraldehyde 3-phosphate = D-erythrose 4-phosphate + beta-D-fructose 6-phosphate [RHEA:17053]
  Location: Cytoplasm
  Function: Transaldolase involved in the non-oxidative phase in the pentose phosphate pathway. Catalyzes the reversible conversion of sedoheptulose-7-phosphate and D-glyceraldehyde 3-phosphate into erythrose-4-phosphate and beta-D-fructose 6-phosphate. Transaldolase is important for the balance of metabolites in the pentose-phosphate pathway.
  Evidence for the pathway: by sequence model
